Reaction: 3S-Linalyl diphosphate <-> Diphosphate + (-)-Limonene (SABIO-RK)

Mentha spicata: (4S)-limonene synthase (EC 4.2.3.16), Q40322. Source: Truncation of limonene synthase preprotein provides a fully active pseudomature form of this monoterpene cyclase and reveals the function of the amino-terminal arginine pair (PMID 9724535).
  - 3S-Linalyl diphosphate => (-)-Limonene + Diphosphate; tissue leaf; cofactor Mg2+; pH 7; concentration(Mg2+) 0.015 M, Km(3S-Linalyl diphosphate) 2.22e-05 M, kcat 0.063 s^-1, concentration(3S-Linalyl diphosphate) 2e-07 to 4e-05 M
  - 3S-Linalyl diphosphate => (-)-Limonene + Diphosphate; tissue leaf; cofactor Mg2+
  - 3S-Linalyl diphosphate => Diphosphate + (-)-Limonene; tissue leaf; cofactor Mg2+